MNXR183630: [acyl-carrier-protein] S-acetyltransferase

Reaction: acetyl-CoA + ACP = CoA
Not balanced or not checked.
Compounds:
- acetyl-CoA (MNXM1104266; chebi:57288), C23H34N7O17P3S, charge -4, SMILES CC(=O)SCCNC(=O)CCNC(=O)[C@H](O)C(C)(C)COP(=O)([O-])OP(=O)([O-])OC[C@H]1O[C@@H](N2C=NC3=C2N=CN=C3N)[C@H](O)[C@@H]1OP(=O)([O-])[O-]
- ACP (MNXM740696; seedM:cpd11493)
- CoA (MNXM727276; chebi:57287), C21H32N7O16P3S, charge -4, SMILES CC(C)(COP(=O)([O-])OP(=O)([O-])OC[C@H]1O[C@@H](N2C=NC3=C2N=CN=C3N)[C@H](O)[C@@H]1OP(=O)([O-])[O-])[C@@H](O)C(=O)NCCC(=O)NCCS
EC numbers: 2.3.1.38 ([acyl-carrier-protein] S-acetyltransferase)

The same reaction in each source database:
- ModelSEED rxn40718: Acetyl-CoA + ACP = CoA
